Organism: Escherichia coli K-12 MG1655
EC: 5.3.1.32
General function: metabolic process
Specific function: Involved in the degradation of phospho-AI-2, thereby terminating induction of the lsr operon and closing the AI-2 signaling cycle. Catalyzes the cleavage of phosphorylated 4,5-dihydroxy-2,3-pentanedione (P-DPD) to 2-phosphoglycolic acid (PG) and another three-carbon compound.

## Reactions
(4S)-4-hydroxy-2,3-pentanedione 5-phosphate => 3-hydroxy-2,4-pentanedione 5-phosphate

## Metabolites
(4S)-4-hydroxy-2,3-pentanedione 5-phosphate; 3-hydroxy-2,4-pentanedione 5-phosphate

## Gene Ontology
Function: catalytic activity; cytoplasm; metabolic process

Protein: Autoinducer 2-degrading protein LsrG (lsrG, b1518, UniProt P64461)